# AT5G05070, DHHC-type zinc finger family protein (Arabidopsis thaliana)

Lipid-related gene in the LIPID MAPS Proteome Database (LMP011038). Gene ID 830389. UniProt Q5PNZ1.

Synonyms: MUG13.7; MUG13_7
Alternate names: DHHC-type zinc finger family protein
EC Number: 2.3.1.225
Catalytic Activity: Palmitoyl-CoA + [protein]-L-cysteine = [protein]-S-palmitoyl-L-cysteine + CoA.
Function: Palmitoyl acyltransferase. {ECO:0000250}.
Similarity: Belongs to the DHHC palmitoyltransferase family. {ECO:0000305}.
Similarity: Contains 1 DHHC-type zinc finger. {ECO:0000255 PROSITE-ProRule:PRU00067}.
Subcellular Location: Endoplasmic reticulum membrane {ECO:0000305}; Multi-pass membrane protein {ECO:0000305}. Cytoplasmic vesicle membrane {ECO:0000305}; Multi-pass membrane protein {ECO:0000305}.
Tissue Specificity: Expressed in flowers and pollen. {ECO:0000269 PubMed:22968831}.
GO function: protein-cysteine S-palmitoyltransferase activity (IEA); zinc ion binding (IEA)
GO component: cytoplasmic vesicle (IEA); endoplasmic reticulum (IEA); integral component of membrane (IEA)
Domains: Zinc finger, DHHC-type, palmitoyltransferase